SynGO synapse annotation of Ncdn
GO-CAM causal activity model. Organism: Mus musculus.
Rationale: Figure 6: Cultured hippocampal neurons were immunostained for endogenous Bassoon (BSN) and overexpressed HA-tagged Norbin (NCDN). Various Norbin constructs showed synaptic localization, except for a mutant that lacked the N-terminus (NorΔN). The limited imaging resolution could not resolve localization to either pre- or post-synapse. Figure 7: Norbin specifically regulates the mGluR-mediated AMPAR endocytosis. Figure 9: PKA binding to AMPARs through Norbin is critical for the mGluR-mediated AMPAR endocytosis.. Experimental description: M&M: "Primary neuron cultures were prepared from P0 C57BL/6 mice of both sexes as described previously with minor change"

Annotated activities:
1. activity of Ncdn [RNAi, cell-based assay, confocal microscopy, over expression analysis: PMID 34907024]
   occurs in: postsynapse (part of glutamatergic synapse (part of hippocampal formation)) [PMID 34907024]

Gene products: Ncdn